Agxt (MGI:MGI:1329033)
Organism: Mus musculus
Type: Gene Ontology causal activity model

Annotated activities:
- Agxt has L-alanine:glyoxylate transaminase activity [mutant phenotype: PMID 17110443]
- Agxt acts causally upstream of or within glyoxylate metabolic process [mutant phenotype: PMID 17110443]
- Agxt acts causally upstream of or within oxalic acid secretion [mutant phenotype: PMID 17110443]
- Agxt acts causally upstream of or within Notch signaling pathway [direct assay: PMID 25446530]